Curated chemical-gene interactions, Comparative Toxicogenomics Database
Organism: Sus scrofa

Effects on cell and tissue processes:
- [deoxynivalenol affects amino acid metabolic process] which affects the abundance of the compound, in Jejunum, Enterocytes, Cell Line (PMID 37257635)

Compound: Kynurenine (MeSH D007737)
